DCDC2: innate immunity interactions
Curated in InnateDB. Organism: Homo sapiens.

APP interacts with DCDC2 (physical association). protein array, PMID 21832049
LYL1 interacts with DCDC2 (physical association; DCDC2 dna). chromatin immunoprecipitation array, lymphocyte, chronic myeloid leukemia cell line, PMID 18160048